LDHD (Homo sapiens): relations recorded in PathBank
The pairs below are inferred automatically from reactions and complexes. Any citations are for those, not for the pair itself.

LDHD catalyses a step that follows the step catalysed by AGXT.
LDHD catalyses a step that precedes the step catalysed by AGXT [PMID 6783036, 11955284, 12127981].